chg (ZFIN:ZDB-GENE-070117-2508)
Organism: Danio rerio
Type: Gene Ontology causal activity model

Annotated activities:
- ZDB-GENE-070117-2508 acts causally upstream of or within notochord development [mutant phenotype: PMID 9007234]